Reaction: NAD(P) + 2-dehydro-L-idonate = NAD(P)H + 2,5-didehydro-D-gluconate
Not balanced or not checked.
Compounds:
- NAD(P) (MNXM137; metacycM:NAD-P-OR-NOP), C21H25N7O14P2*, charge -1, SMILES [*]O[C@@H]1[C@H](O)[C@@H](COP(=O)([O-])OP(=O)([O-])OC[C@H]2O[C@@H]([N+]3=CC=CC(C(N)=O)=C3)[C@H](O)[C@@H]2O)O[C@H]1N1C=NC2=C(N)N=CN=C21
- 2-dehydro-L-idonate (MNXM2177; chebi:36602), C6H9O7, charge -1, SMILES O=C([O-])C(=O)[C@@H](O)[C@H](O)[C@@H](O)CO
- NAD(P)H (MNXM162231; metacycM:NADH-P-OR-NOP), C21H26N7O14P2*, charge -2, SMILES [*]O[C@@H]1[C@H](O)[C@@H](COP(=O)([O-])OP(=O)([O-])OC[C@H]2O[C@@H](N3C=CCC(C(N)=O)=C3)[C@H](O)[C@@H]2O)O[C@H]1N1C=NC2=C1N=CN=C2N
- 2,5-didehydro-D-gluconate (MNXM936; chebi:11449), C6H7O7, charge -1, SMILES O=C([O-])C(=O)[C@@H](O)[C@H](O)C(=O)CO

The same reaction in each source database:
- MetaCyc: 2-keto-L-gulonate + NAD(P)+ <= 2,5-didehydro-D-gluconate + NAD(P)H + H+
- ModelSEED: H+ + 2,5-diketo-D-gluconate + NADH-P-OR-NOP = L-Sorbosonate + NAD-P-OR-NOP

Names: RXN-12105.c
EC numbers: 1.1.1; 1.1.1.-
Source identifiers: MetaCyc RXN-12105, ModelSEED rxn22391
MetaNetX MNXR117346
